MNXR123597: cis,cis-delta21,39-3-oxo-C58:2-[acyl-carrier protein] synthase

Reaction: a cis,cis-delta21,39-3-oxo-C58:2-[acp] + CO2 + a soluble [acyl-carrier protein] = H(+) + a malonyl-[acp] + a cis,cis-delta19-37-C56:2-[acp]
Mass and charge balanced.
Compounds:
- a cis,cis-delta21,39-3-oxo-C58:2-[acp] (MNXM11042; metacycM:cis-cis-D21-39-3-oxo-C58-2-ACPs), C72H133N3O10PS*2, charge -1, SMILES [*]N[C@@H](COP(=O)([O-])OCC(C)(C)[C@@H](O)C(=O)NCCC(=O)NCCSC(=O)CC(=O)CCCCCCCCCCCCCCCCC/C=C\CCCCCCCCCCCCCCCC/C=C\CCCCCCCCCCCCCCCCCC)C([*])=O
- CO2 (MNXM13; chebi:16526), CO2, charge 0, SMILES O=C=O
- a soluble [acyl-carrier protein] (MNXM740695; metacycM:ACP), C14H25N3O8PS*2, charge -1, SMILES [*]N[C@@H](COP(=O)([O-])OCC(C)(C)[C@@H](O)C(=O)NCCC(=O)NCCS)C([*])=O
- H(+) (MNXM1; mnx:PROTON), H, charge 1, SMILES [H+]
- a malonyl-[acp] (MNXM731939; metacycM:MALONYL-ACP), C17H26N3O11PS*2, charge -2, SMILES [*]N[C@@H](COP(=O)([O-])OCC(C)(C)[C@@H](O)C(=O)NCCC(=O)NCCSC(=O)CC(=O)[O-])C([*])=O
- a cis,cis-delta19-37-C56:2-[acp] (MNXM8431; metacycM:cis-cis-D19-37-C56-2-ACPs), C70H131N3O9PS*2, charge -1, SMILES [*]N[C@@H](COP(=O)([O-])OCC(C)(C)[C@@H](O)C(=O)NCCC(=O)NCCSC(=O)CCCCCCCCCCCCCCCCC/C=C\CCCCCCCCCCCCCCCC/C=C\CCCCCCCCCCCCCCCCCC)C([*])=O
EC numbers: 2.3.1.294 (meromycolic acid 3-oxoacyl-(acyl carrier protein) synthase II)

The same reaction in each source database:
- MetaCyc RXN1G-582 (cis,cis-delta21,39-3-oxo-C58:2-[acyl-carrier protein] synthase): a cis,cis-delta19-37-C56:2-[acp] + a malonyl-[acp] + H+ => a cis,cis-delta21,39-3-oxo-C58:2-[acp] + a soluble [acyl-carrier protein] + CO2
